Kir4.1-dystrophin complex
Mus musculus, CORUM

The dystrophin isoform has been described as Dp71.

Functions: cation transmembrane transporter activity; cation transport; ion channel activity; plasma membrane
Cell line: cortical astrocytes
Purification: coimmunoprecipitation; cross-linking studies
Reference: PMID 15102837

Subunits (2):
- Dmd (dystrophin, muscular dystrophy): Dystrophin
- Kcnj10 (potassium inwardly-rectifying channel, subfamily J, member 10): ATP-sensitive inward rectifier potassium channel 10
